VCX1 (SGD:S000002286)
GO-CAM causal activity model. Organism: Saccharomyces cerevisiae S288C.

Annotated activities:
- VCX1 has calcium:proton antiporter activity [PMID 20709757]
- VCX1 acts in transmembrane transport [PMID 8628289]
- VCX1 acts in calcium ion transport [PMID 8628289]
- VCX1 acts in intracellular calcium ion homeostasis [PMID 8628289]
- VCX1 has potassium:proton antiporter activity [PMID 20709757]
Other statements:
- VCX1 (located in fungal-type vacuole membrane) [PMID 26928762]
- VCX1 (located in fungal-type vacuole) [PMID 8628289]